Reaction: H2O + Cholesteryl acetate <-> Acetate + Cholesterol (SABIO-RK)

Streptomyces sp.: sterol esterase (EC 3.1.1.13), che (Q2AAT6). Source: Novel cholesterol esterase secreted by Streptomyces persists during aqueous long-term storage (PMID 16503286).
  H2O + Cholesteryl acetate => Acetate + Cholesterol; activated by Triton X-100; pH 7, 37 °C; concentration(Cholesteryl acetate) 0 to 0.0002 M, Km(Cholesteryl acetate) 0.007 M, kcat 110 s^-1, concentration(Triton X-100) 3.33 mg/ml